Network structure for RAS signaling pathway in Head and Neck Squamous Cell Carcinoma (HNSC)
Exploring the importance of cancer pathways by meta-analysis of differential protein expression networks in three different cancers. Sinjini Sikdar, et al. Biol Direct. 2016;11:65. PMC5168844, Fig. 1

Automatic matches of the figure's words to Homo sapiens gene names (unchecked): NFKB1, BAD, EGFR, GAB2, MAPK1, KIT, PRKCA, MAPK9, RAF1
